Central Metabolism in an organism that the file does not name
Subsystem of Published model iCB925, a genome-scale metabolic model of an organism that the file does not name. It holds 2 reactions and 3 genes.
The model file names no subsystems; reactions are grouped by the subsystem or pathway that their identifiers have in BiGG, VMH, KEGG or MetaCyc, so a group may be only a fragment of its pathway.

1. Inositol 2-dehydrogenase (INS2D), EC 1.1.1.18
   inost + nad <=> 2ins + h + nadh  (cytoplasm)
   Genes: Cbei_4547 or Cbei_4619

2. Pyruvate,phosphate dikinase. (PPDK), EC 2.7.9.1
   atp + pi + pyr => amp + h + pep + ppi  (cytoplasm)
   Genes: Cbei_0849

Genes: Cbei_4547, Cbei_4619, Cbei_0849